Reaction: H2O + 5'-O-beta-D-Glucosylpyridoxine <-> D-Glucose + Pyridoxine (SABIO-RK)

Oryza sativa: beta-glucosidase (EC 3.2.1.21), BGLU7 (Q75I93). Source: Beta-glucosidase, exo-beta-glucanase and pyridoxine transglucosylase activities of rice BGlu1 (PMID 14692878).
  - H2O + 5'-O-beta-D-Glucosylpyridoxine => Pyridoxine + D-Glucose; rate law Michaelis-Menten; recombinant; pH 5, 30 °C; kcat 1.64 ± 0.19 s^-1, Km(5'-O-beta-D-Glucosylpyridoxine) 0.00071 ± 0.0001 M, kcat/Km(5'-O-beta-D-Glucosylpyridoxine) 2300 ± 90 M^-1 s^-1